Organism: Elizabethkingia meningoseptica (Chryseobacterium meningosepticum)

Member: Oleate hydratase, gene ohyA, UniProt C7DLJ6, EC 4.2.1.53
  (9Z)-octadecenoate + H2O => (R)-10-hydroxyoctadecanoate [RHEA:21852] PMID:19465645, PMID:26077980
  Cofactors: FAD
  Regulation: Is not inhibited by EDTA in vitro.
  Evidence for the pathway: curator inference

Pathway: fatty acid metabolism (lipid metabolism) in Elizabethkingia meningoseptica (Chryseobacterium meningosepticum).
